Relations of Homo sapiens SECISBP2L in PhosphoSitePlus, through Pathway Commons

SECISBP2L has its phosphorylation controlled by AURKA [PMID 31314582].